Organism: Homo sapiens

Complexes listed under this subunit:
- [this subunit] x5 [PDB; PDB:6vfw]

Subunit: PCDH10